5-hydroxy-L-tryptophan:2-oxoglutarate aminotransferase
KEGG reaction R02700

Equation
5-Hydroxy-L-tryptophan + 2-Oxoglutarate <=> 5-Hydroxyindolepyruvate + L-Glutamate

Compounds
  L-Glutamate (C00025, C5H9NO4)
  2-Oxoglutarate (C00026, C5H6O5)
  5-Hydroxy-L-tryptophan (C00643, C11H12N2O3)
  5-Hydroxyindolepyruvate (C05646, C11H9NO4)

Substrate-product pairs
  L-Glutamate / 2-Oxoglutarate (RC00006)
  5-Hydroxy-L-tryptophan / 5-Hydroxyindolepyruvate (RC00006)

Pathways
  Tryptophan metabolism (map00380)
  Metabolic pathways (map01100)

Enzymes
  tryptophan transaminase (EC 2.6.1.27)

Orthologs
  tryptophan aminotransferase (Tam1, K14265)
